Candidate Homo sapiens genes, from OCR of the figure and alias matching: CFB, DCTN2, FOXF2, CS, ATAD2, AHR, IRF1, IRX3, LIMS1, TSPO, MAFF, TIAM2, MYH10, SUMO1, SOX9, PRPF19, SOX4, PTPRG, RASSF1, RBM10

Caption: The scheme is the result of microarray data analysis by the IPA ingenuity pathway analysis system showing 77 significantly dysregulated genes that are involved in the cellular growth and proliferation network. Red represents up-regulation of genes, while green represents down-regulation of genes. Light red or green represent slight up-regulation or down-regulation. Different shapes have different designations as indicated under http://ingenuity.force.com/ipa/articles/Feature_Description/Legend.
Paper: Gene Expression Profiling Identifies Interferon Signalling Molecules and IGFBP3 in Human Degenerative Annulus Fibrosus. Zepur Kazezian, et al. Sci Rep. 2015;5:15662. PMC4614807, F2
Pathway figure: Gene Expression Profiling Identifies Interferon Signalling Molecules and IGFBP3 in Human Degenerative Annulus Fibrosus
